Design, Synthesis, and Biological Evaluation of a Novel VEGFR-2 Inhibitor Based on a 1,2,5-Oxadiazole-2-Oxide Scaffold with MAPK Signaling Pathway Inhibition
Design, Synthesis, and Biological Evaluation of a Novel VEGFR-2 Inhibitor Based on a 1,2,5-Oxadiazole-2-Oxide Scaffold with MAPK Signaling Pathway Inhibition. Mater H. Mahnashi, et al. Pharmaceuticals (Basel). 2022 Feb;15(2):246. PMC8880564, F1

Basic pharmacophoric features of sorafenib (PDB ID: 3WZE).
